ketol-acid reductoisomerase [NAD(P)(+)]
Rhea reaction RHEA:22068 (part 1 of 3)

Enzyme classification: EC 1.1.1.383, ketol-acid reductoisomerase [NAD(P)(+)]; EC 1.1.1.86, ketol-acid reductoisomerase (NADP(+))
Equation: (2R)-2,3-dihydroxy-3-methylbutanoate + NADP(+) = (2S)-2-acetolactate + NADPH + H(+)
Left side:
- (2R)-2,3-dihydroxy-3-methylbutanoate [(R)-2,3-dihydroxy-3-methylbutanoate]: CHEBI:49072; formula C5H9O4, charge -1; SMILES CC(C)(O)[C@@H](O)C(=O)[O-]
- NADP(+) [NADP(3−)]: CHEBI:58349; formula C21H25N7O17P3, charge -3; SMILES NC(=O)c1ccc[n+]([C@@H]2O[C@H](COP(=O)([O-])OP(=O)([O-])OC[C@H]3O[C@@H](n4cnc5c(N)ncnc54)[C@H](OP(=O)([O-])[O-])[C@@H]3O)[C@@H](O)[C@H]2O)c1
Right side:
- (2S)-2-acetolactate [(2S)-2-hydroxy-2-methyl-3-oxobutanoate]: CHEBI:58476; formula C5H7O4, charge -1; SMILES CC(=O)[C@](C)(O)C(=O)[O-]
- NADPH [NADPH(4−)]: CHEBI:57783; formula C21H26N7O17P3, charge -4; SMILES NC(=O)C1=CN([C@@H]2O[C@H](COP(=O)([O-])OP(=O)([O-])OC[C@H]3O[C@@H](n4cnc5c(N)ncnc54)[C@H](OP(=O)([O-])[O-])[C@@H]3O)[C@@H](O)[C@H]2O)C=CC1
- H(+) [hydron]: CHEBI:15378; formula H, charge 1; SMILES [H+]
Reaction SMILES (left to right): CC(C)(O)[C@@H](O)C(=O)[O-].NC(=O)C1=CC=C[N+]([C@@H]2O[C@H](COP(=O)([O-])OP(=O)([O-])OC[C@H]3O[C@@H](N4C=NC5=C4N=CN=C5N)[C@H](OP(=O)([O-])[O-])[C@@H]3O)[C@@H](O)[C@H]2O)=C1>>CC(=O)[C@](C)(O)C(=O)[O-].NC(=O)C1=CN([C@@H]2O[C@H](COP(=O)([O-])OP(=O)([O-])OC[C@H]3O[C@@H](N4C=NC5=C4N=CN=C5N)[C@H](OP(=O)([O-])[O-])[C@@H]3O)[C@@H](O)[C@H]2O)C=CC1.[H+]
Status: approved, chemically balanced.
Gene Ontology function: GO:0004455 ketol-acid reductoisomerase activity
Cross-references: EcoCyc ACETOLACTREDUCTOISOM-RXN; MetaCyc ACETOLACTREDUCTOISOM-RXN; KEGG R04439; MetaCyc RXN-16061

Enzymes curated in Swiss-Prot (647 proteins, 638 organisms):
- Archaeoglobus fulgidus (strain ATCC 49558 / DSM 4304 / JCM 9628 / NBRC 100126 / VC-16): ilvC, Ketol-acid reductoisomerase (NAD(P)(+)) (O28294; experimental; PMID:25172159)
- Escherichia coli (strain K12): ilvC, Ketol-acid reductoisomerase (NADP(+)) (P05793; experimental; PMID:15654896, PMID:21515217, PMID:2653423, PMID:9015391)
- Hydrogenobaculum sp. (strain Y04AAS1): ilvC, Ketol-acid reductoisomerase (NAD(P)(+)) (B4U6I9; experimental; PMID:25172159)
- Ignisphaera aggregans (strain DSM 17230 / JCM 13409 / AQ1.S1): ilvC, Ketol-acid reductoisomerase (NAD(P)(+)) (E0SRA9; experimental; PMID:25172159, PMID:26644020)
- Lactococcus lactis subsp. lactis (strain IL1403) (Streptococcus lactis): ilvC, Ketol-acid reductoisomerase (NADP(+)) (Q02138; experimental; PMID:23776225)
- Metallosphaera sedula (strain ATCC 51363 / DSM 5348 / JCM 9185 / NBRC 15509 / TH2): ilvC, Ketol-acid reductoisomerase (NAD(P)(+)) (A4YI15; experimental; PMID:25172159)
- Mycobacterium tuberculosis (strain ATCC 25618 / H37Rv): ilvC, Ketol-acid reductoisomerase (NADP(+)) (P9WKJ7; experimental; PMID:26876563)
- Salmonella typhimurium (strain LT2 / SGSC1412 / ATCC 700720): ilvC, Ketol-acid reductoisomerase (NADP(+)) (P05989; experimental; PMID:4388025)
- Slackia exigua (strain ATCC 700122 / DSM 15923 / CIP 105133 / JCM 11022 / KCTC 5966 / S-7): ilvC, Ketol-acid reductoisomerase (NADP(+)) (D0WGK0; experimental; PMID:23776225)
- Syntrophomonas wolfei subsp. wolfei (strain DSM 2245B / Goettingen): ilvC, Ketol-acid reductoisomerase (NAD(P)(+)) (Q0AV19; experimental; PMID:25172159)
- Acaryochloris marina (strain MBIC 11017): ilvC, Ketol-acid reductoisomerase (NADP(+)) (B0CE35; by sequence model)
- Acetivibrio thermocellus (strain ATCC 27405 / DSM 1237 / JCM 9322 / NBRC 103400 / NCIMB 10682 / NRRL B-4536 / VPI 7372) (Clostridium thermocellum): ilvC, Ketol-acid reductoisomerase (NADP(+)) (A3DIE1; by sequence model)
- Acidiphilium cryptum (strain JF-5): ilvC, Ketol-acid reductoisomerase (NADP(+)) (A5G1L8; by sequence model)
- Acidithiobacillus ferrooxidans (strain ATCC 23270 / DSM 14882 / CIP 104768 / NCIMB 8455) (Ferrobacillus ferrooxidans (strain ATCC 23270)): ilvC, Ketol-acid reductoisomerase (NADP(+)) (B7J643; by sequence model)
- Acidithiobacillus ferrooxidans (strain ATCC 53993 / BNL-5-31) (Leptospirillum ferrooxidans (ATCC 53993)): ilvC, Ketol-acid reductoisomerase (NADP(+)) (B5EP52; by sequence model)
- Acidobacterium capsulatum (strain ATCC 51196 / DSM 11244 / BCRC 80197 / JCM 7670 / NBRC 15755 / NCIMB 13165 / 161): ilvC, Ketol-acid reductoisomerase (NADP(+)) (C1F6Z5; by sequence model)
- Acidovorax ebreus (strain TPSY) (Diaphorobacter sp. (strain TPSY)): ilvC, Ketol-acid reductoisomerase (NADP(+)) (B9MA35; by sequence model)
- Acidovorax sp. (strain JS42): ilvC, Ketol-acid reductoisomerase (NADP(+)) (A1W6T4; by sequence model)
- Acinetobacter baumannii (strain AB0057): ilvC, Ketol-acid reductoisomerase (NADP(+)) (B7I5I9; by sequence model)
- Acinetobacter baumannii (strain AB307-0294): ilvC, Ketol-acid reductoisomerase (NADP(+)) (B7H047; by sequence model)
- Acinetobacter baumannii (strain ACICU): ilvC, Ketol-acid reductoisomerase (NADP(+)) (B2HTC8; by sequence model)
- Acinetobacter baumannii (strain ATCC 17978 / DSM 105126 / CIP 53.77 / LMG 1025 / NCDC KC755 / 5377): ilvC, Ketol-acid reductoisomerase (NADP(+)) (A3M254; by sequence model)
- Acinetobacter baumannii (strain AYE): ilvC, Ketol-acid reductoisomerase (NADP(+)) (B0V5G8; by sequence model)
- Acinetobacter baumannii (strain SDF): ilvC, Ketol-acid reductoisomerase (NADP(+)) (B0VKP5; by sequence model)
- Acinetobacter baylyi (strain ATCC 33305 / BD413 / ADP1): ilvC, Ketol-acid reductoisomerase (NADP(+)) (Q6F821; by sequence model)
- Actinobacillus pleuropneumoniae serotype 3 (strain JL03): ilvC, Ketol-acid reductoisomerase (NADP(+)) (B0BTD3; by sequence model)
- Actinobacillus pleuropneumoniae serotype 5b (strain L20): ilvC, Ketol-acid reductoisomerase (NADP(+)) (A3N3E9; by sequence model)
- Actinobacillus succinogenes (strain ATCC 55618 / DSM 22257 / CCUG 43843 / 130Z): ilvC, Ketol-acid reductoisomerase (NADP(+)) (A6VLU1; by sequence model)
- Aeromonas hydrophila subsp. hydrophila (strain ATCC 7966 / DSM 30187 / BCRC 13018 / CCUG 14551 / JCM 1027 / KCTC 2358 / NCIMB 9240 / NCTC 8049): ilvC, Ketol-acid reductoisomerase (NADP(+)) (A0KEM1; by sequence model)
- Aeromonas salmonicida (strain A449): ilvC, Ketol-acid reductoisomerase (NADP(+)) (A4STE2; by sequence model)
- Afipia carboxidovorans (strain ATCC 49405 / DSM 1227 / KCTC 32145 / OM5) (Oligotropha carboxidovorans): ilvC, Ketol-acid reductoisomerase (NADP(+)) (B6JB83; by sequence model)
- Agrobacterium fabrum (strain C58 / ATCC 33970) (Agrobacterium tumefaciens (strain C58)): ilvC, Ketol-acid reductoisomerase (NADP(+)) (Q8UDV0; by sequence model)
- Akkermansia muciniphila (strain ATCC BAA-835 / DSM 22959 / JCM 33894 / BCRC 81048 / CCUG 64013 / CIP 107961 / Muc): ilvC, Ketol-acid reductoisomerase (NADP(+)) (B2URB8; by sequence model)
- Albidiferax ferrireducens (strain ATCC BAA-621 / DSM 15236 / T118) (Rhodoferax ferrireducens): ilvC, Ketol-acid reductoisomerase (NADP(+)) (Q21T70; by sequence model)
- Alcanivorax borkumensis (strain ATCC 700651 / DSM 11573 / NCIMB 13689 / SK2): ilvC, Ketol-acid reductoisomerase (NADP(+)) (Q0VSB5; by sequence model)
- Aliarcobacter butzleri (strain RM4018) (Arcobacter butzleri): ilvC, Ketol-acid reductoisomerase (NADP(+)) (A8ERD8; by sequence model)
- Alicyclobacillus acidocaldarius subsp. acidocaldarius (strain ATCC 27009 / DSM 446 / BCRC 14685 / JCM 5260 / KCTC 1825 / NBRC 15652 / NCIMB 11725 / NRRL B-14509 / 104-IA) (Bacillus acidocaldarius): ilvC, Ketol-acid reductoisomerase (NADP(+)) (C8WR67; curator inference; PMID:25849365)
- Aliivibrio fischeri (strain ATCC 700601 / ES114) (Vibrio fischeri): ilvC, Ketol-acid reductoisomerase (NADP(+)) (Q5E1S3; by sequence model)
- Aliivibrio fischeri (strain MJ11) (Vibrio fischeri): ilvC, Ketol-acid reductoisomerase (NADP(+)) (B5FCV4; by sequence model)
- Aliivibrio salmonicida (strain LFI1238) (Vibrio salmonicida (strain LFI1238)): ilvC, Ketol-acid reductoisomerase (NADP(+)) (B6EP33; by sequence model)
- Alkalilimnicola ehrlichii (strain ATCC BAA-1101 / DSM 17681 / MLHE-1): ilvC, Ketol-acid reductoisomerase (NADP(+)) (Q0AB89; by sequence model)
- Alkaliphilus metalliredigens (strain QYMF): ilvC, Ketol-acid reductoisomerase (NADP(+)) (A6TTL2; by sequence model)
- Alteromonas mediterranea (strain DSM 17117 / CIP 110805 / LMG 28347 / Deep ecotype): ilvC, Ketol-acid reductoisomerase (NADP(+)) (B4S1X4; by sequence model)
- Anaeromyxobacter dehalogenans (strain 2CP-C): ilvC, Ketol-acid reductoisomerase (NADP(+)) (Q2IJB7; by sequence model)
- Anaeromyxobacter dehalogenans (strain ATCC BAA-258 / DSM 21875 / 2CP-1): ilvC, Ketol-acid reductoisomerase (NADP(+)) (B8J829; by sequence model)
- Anaeromyxobacter sp. (strain K): ilvC, Ketol-acid reductoisomerase (NADP(+)) (B4UAN4; by sequence model)
- Anoxybacillus flavithermus (strain DSM 21510 / WK1): ilvC, Ketol-acid reductoisomerase (NADP(+)) (B7GH18; by sequence model)
- Aquifex aeolicus (strain VF5): ilvC, Ketol-acid reductoisomerase (NADP(+)) (O67289; by sequence model)
- Arabidopsis thaliana (Mouse-ear cress): At3g58610, Ketol-acid reductoisomerase, chloroplastic (Q05758)
- Aromatoleum aromaticum (strain DSM 19018 / LMG 30748 / EbN1) (Azoarcus sp. (strain EbN1)): ilvC, Ketol-acid reductoisomerase (NADP(+)) (Q5NXP4; by sequence model)
- Arthrobacter sp. (strain FB24): ilvC, Ketol-acid reductoisomerase (NADP(+)) (A0JXZ6; by sequence model)
- Azoarcus olearius: ilvC, Ketol-acid reductoisomerase (NADP(+)) (A1KAB7; by sequence model)
- Azorhizobium caulinodans (strain ATCC 43989 / DSM 5975 / JCM 20966 / LMG 6465 / NBRC 14845 / NCIMB 13405 / ORS 571): ilvC, Ketol-acid reductoisomerase (NADP(+)) (A8I679; by sequence model)
- Azotobacter vinelandii (strain DJ / ATCC BAA-1303): ilvC, Ketol-acid reductoisomerase (NADP(+)) (C1DFH7; by sequence model)
- Bacillus anthracis: ilvC2, Ketol-acid reductoisomerase (NADP(+)) 2 (Q81S27; by sequence model); ilvC1, Ketol-acid reductoisomerase (NADP(+)) 1 (Q81T69; by sequence model)
- Bacillus cereus (strain ATCC 10987 / NRS 248): ilvC2, Ketol-acid reductoisomerase (NADP(+)) 2 (Q73A47; by sequence model); ilvC1, Ketol-acid reductoisomerase (NADP(+)) 1 (Q73BA1; by sequence model)
- Bacillus cereus (strain ATCC 14579 / DSM 31 / CCUG 7414 / JCM 2152 / NBRC 15305 / NCIMB 9373 / NCTC 2599 / NRRL B-3711): ilvC2, Ketol-acid reductoisomerase (NADP(+)) 2 (Q81F27; by sequence model); ilvC1, Ketol-acid reductoisomerase (NADP(+)) 1 (Q81G13; by sequence model)
- Bacillus cereus (strain ZK / E33L): ilvC2, Ketol-acid reductoisomerase (NADP(+)) 2 (Q63CV4; by sequence model); ilvC1, Ketol-acid reductoisomerase (NADP(+)) 1 (Q63DX9; by sequence model)
- Bacillus cytotoxicus (strain DSM 22905 / CIP 110041 / 391-98 / NVH 391-98): ilvC, Ketol-acid reductoisomerase (NADP(+)) (A7GMU0; by sequence model)
- Bacillus licheniformis (strain ATCC 14580 / DSM 13 / JCM 2505 / CCUG 7422 / NBRC 12200 / NCIMB 9375 / NCTC 10341 / NRRL NRS-1264 / Gibson 46): ilvC, Ketol-acid reductoisomerase (NADP(+)) (Q65GI7; by sequence model)
- Bacillus pumilus (strain SAFR-032): ilvC, Ketol-acid reductoisomerase (NADP(+)) (A8FFW6; by sequence model)
- Bacillus subtilis (strain 168): ilvC, Ketol-acid reductoisomerase (NADP(+)) (P37253; by sequence model)
- Bacillus thuringiensis subsp. konkukian (strain 97-27): ilvC2, Ketol-acid reductoisomerase (NADP(+)) 2 (Q6HKA1; by sequence model); ilvC1, Ketol-acid reductoisomerase (NADP(+)) 1 (Q6HLF4; by sequence model)
- Bacillus velezensis (strain DSM 23117 / BGSC 10A6 / LMG 26770 / FZB42) (Bacillus amyloliquefaciens subsp. plantarum): ilvC, Ketol-acid reductoisomerase (NADP(+)) (A7Z7B9; by sequence model)
- Bartonella bacilliformis (strain ATCC 35685 / KC583 / Herrer 020/F12,63): ilvC, Ketol-acid reductoisomerase (NADP(+)) (A1UT97; by sequence model)
- Bartonella henselae (strain ATCC 49882 / DSM 28221 / CCUG 30454 / Houston 1) (Rochalimaea henselae): ilvC, Ketol-acid reductoisomerase (NADP(+)) (Q6G2T6; by sequence model)
- Bartonella quintana (strain Toulouse) (Rochalimaea quintana): ilvC, Ketol-acid reductoisomerase (NADP(+)) (Q6FZ98; by sequence model)
- Bartonella tribocorum (strain DSM 28219 / CCUG 45778 / CIP 105476 / IBS 506): ilvC, Ketol-acid reductoisomerase (NADP(+)) (A9IW67; by sequence model)
- Beijerinckia indica subsp. indica (strain ATCC 9039 / DSM 1715 / NCIMB 8712): ilvC, Ketol-acid reductoisomerase (NADP(+)) (B2IHY4; by sequence model)
- Beutenbergia cavernae (strain ATCC BAA-8 / DSM 12333 / CCUG 43141 / JCM 11478 / NBRC 16432 / NCIMB 13614 / HKI 0122): ilvC, Ketol-acid reductoisomerase (NADP(+)) (C5C2I2; by sequence model)
- Bifidobacterium animalis subsp. lactis (strain AD011): ilvC, Ketol-acid reductoisomerase (NADP(+)) (B8DVE0; by sequence model)
- Bifidobacterium longum (strain NCC 2705): ilvC2, Ketol-acid reductoisomerase (NADP(+)) 2 (Q8G6V1; by sequence model); ilvC1, Ketol-acid reductoisomerase (NADP(+)) 1 (Q8G6V2; by sequence model)
- Blochmanniella floridana: ilvC, Ketol-acid reductoisomerase (NADP(+)) (Q7VRM0; by sequence model)
- Blochmanniella pennsylvanica (strain BPEN): ilvC, Ketol-acid reductoisomerase (NADP(+)) (Q491Z2; by sequence model)
- Bordetella avium (strain 197N): ilvC, Ketol-acid reductoisomerase (NADP(+)) (Q2KWH7; by sequence model)
- Bordetella bronchiseptica (strain ATCC BAA-588 / NCTC 13252 / RB50) (Alcaligenes bronchisepticus): ilvC, Ketol-acid reductoisomerase (NADP(+)) (Q7WCP6; by sequence model)
- Bordetella parapertussis (strain 12822 / ATCC BAA-587 / NCTC 13253): ilvC, Ketol-acid reductoisomerase (NADP(+)) (Q7W566; by sequence model)
- Bordetella pertussis (strain Tohama I / ATCC BAA-589 / NCTC 13251): ilvC, Ketol-acid reductoisomerase (NADP(+)) (Q7VZU4; by sequence model)
- Bordetella petrii (strain ATCC BAA-461 / DSM 12804 / CCUG 43448 / CIP 107267 / Se-1111R): ilvC, Ketol-acid reductoisomerase (NADP(+)) (A9IGJ3; by sequence model)
- Brachyspira hyodysenteriae (strain ATCC 49526 / WA1): ilvC, Ketol-acid reductoisomerase (NADP(+)) (C0R090; by sequence model)
- Bradyrhizobium diazoefficiens (strain JCM 10833 / BCRC 13528 / IAM 13628 / NBRC 14792 / USDA 110): ilvC, Ketol-acid reductoisomerase (NADP(+)) (Q89G50; by sequence model)
- Bradyrhizobium sp. (strain BTAi1 / ATCC BAA-1182): ilvC, Ketol-acid reductoisomerase (NADP(+)) (A5EPB5; by sequence model)
- Bradyrhizobium sp. (strain ORS 278): ilvC, Ketol-acid reductoisomerase (NADP(+)) (A4YZA6; by sequence model)
- Brevibacillus brevis (strain 47 / JCM 6285 / NBRC 100599): ilvC, Ketol-acid reductoisomerase (NADP(+)) (C0Z9C7; by sequence model)
- Brucella abortus (strain 2308): ilvC, Ketol-acid reductoisomerase (NADP(+)) (Q2YQN2; by sequence model)
- Brucella abortus (strain S19): ilvC, Ketol-acid reductoisomerase (NADP(+)) (B2S6K5; by sequence model)
- Brucella abortus biovar 1 (strain 9-941): ilvC, Ketol-acid reductoisomerase (NADP(+)) (Q57CC7; by sequence model)
- Brucella anthropi (strain ATCC 49188 / DSM 6882 / CCUG 24695 / JCM 21032 / LMG 3331 / NBRC 15819 / NCTC 12168 / Alc 37) (Ochrobactrum anthropi): ilvC, Ketol-acid reductoisomerase (NADP(+)) (A6WZX5; by sequence model)
- Brucella canis (strain ATCC 23365 / NCTC 10854 / RM-666): ilvC, Ketol-acid reductoisomerase (NADP(+)) (A9M637; by sequence model)
- Brucella melitensis biotype 1 (strain ATCC 23456 / CCUG 17765 / NCTC 10094 / 16M): ilvC, Ketol-acid reductoisomerase (NADP(+)) (Q8YI21; by sequence model)
- Brucella melitensis biotype 2 (strain ATCC 23457): ilvC, Ketol-acid reductoisomerase (NADP(+)) (C0RE20; by sequence model)
- Brucella ovis (strain ATCC 25840 / 63/290 / NCTC 10512): ilvC, Ketol-acid reductoisomerase (NADP(+)) (A5VRC9; by sequence model)
- Brucella suis (strain ATCC 23445 / NCTC 10510): ilvC, Ketol-acid reductoisomerase (NADP(+)) (B0CHG8; by sequence model)
- Brucella suis biovar 1 (strain 1330): ilvC, Ketol-acid reductoisomerase (NADP(+)) (Q8FZU1; by sequence model)
- Buchnera aphidicola subsp. Acyrthosiphon pisum (strain 5A): ilvC, Ketol-acid reductoisomerase (NADP(+)) (B8D8F7; by sequence model)
- Buchnera aphidicola subsp. Acyrthosiphon pisum (strain APS) (Acyrthosiphon pisum symbiotic bacterium): ilvC, Ketol-acid reductoisomerase (NADP(+)) (P57655; by sequence model)
- Buchnera aphidicola subsp. Acyrthosiphon pisum (strain Tuc7): ilvC, Ketol-acid reductoisomerase (NADP(+)) (B8D8B4; by sequence model)
- Buchnera aphidicola subsp. Baizongia pistaciae (strain Bp): ilvC, Ketol-acid reductoisomerase (NADP(+)) (Q89A20; by sequence model)
- Buchnera aphidicola subsp. Diuraphis noxia: ilvC, Ketol-acid reductoisomerase (NADP(+)) (Q9RQ55; by sequence model)
- Buchnera aphidicola subsp. Macrosiphoniella ludovicianae: ilvC, Ketol-acid reductoisomerase (NADP(+)) (Q9AQ96; by similarity)
- Buchnera aphidicola subsp. Melaphis rhois: ilvC, Ketol-acid reductoisomerase (NADP(+)) (Q9RQ47; by sequence model)
- Buchnera aphidicola subsp. Schizaphis graminum (strain Sg): ilvC, Ketol-acid reductoisomerase (NADP(+)) (O51888; by sequence model)
- Buchnera aphidicola subsp. Schlechtendalia chinensis: ilvC, Ketol-acid reductoisomerase (NADP(+)) (Q9RQ51; by sequence model)
- Buchnera aphidicola subsp. Uroleucon ambrosiae: ilvC, Ketol-acid reductoisomerase (NADP(+)) (Q9AQA0; by similarity)
- Buchnera aphidicola subsp. Uroleucon erigeronensis: ilvC, Ketol-acid reductoisomerase (NADP(+)) (Q9AQ97; by similarity)
- Buchnera aphidicola subsp. Uroleucon rurale: ilvC, Ketol-acid reductoisomerase (NADP(+)) (Q9AQ98; by similarity)
- Buchnera aphidicola subsp. Uroleucon sonchi: ilvC, Ketol-acid reductoisomerase (NADP(+)) (Q9AQ99; by similarity)
- Burkholderia ambifaria (strain ATCC BAA-244 / DSM 16087 / CCUG 44356 / LMG 19182 / AMMD) (Burkholderia cepacia (strain AMMD)): ilvC, Ketol-acid reductoisomerase (NADP(+)) (Q0BDB6; by sequence model)
- Burkholderia ambifaria (strain MC40-6): ilvC, Ketol-acid reductoisomerase (NADP(+)) (B1YTS0; by sequence model)
- Burkholderia cenocepacia (strain ATCC BAA-245 / DSM 16553 / LMG 16656 / NCTC 13227 / J2315 / CF5610) (Burkholderia cepacia (strain J2315)): ilvC, Ketol-acid reductoisomerase (NADP(+)) (B4E5N5; by sequence model)
- Burkholderia cenocepacia (strain HI2424): ilvC, Ketol-acid reductoisomerase (NADP(+)) (A0K937; by sequence model)
- Burkholderia lata (strain ATCC 17760 / DSM 23089 / LMG 22485 / NCIMB 9086 / R18194 / 383): ilvC, Ketol-acid reductoisomerase (NADP(+)) (Q39ED2; by sequence model)
- Burkholderia mallei (strain ATCC 23344): ilvC, Ketol-acid reductoisomerase (NADP(+)) (Q62IM0; by sequence model)
- Burkholderia mallei (strain NCTC 10229): ilvC, Ketol-acid reductoisomerase (NADP(+)) (A2S472; by sequence model)
- Burkholderia mallei (strain NCTC 10247): ilvC, Ketol-acid reductoisomerase (NADP(+)) (A3MI87; by sequence model)
- Burkholderia mallei (strain SAVP1): ilvC, Ketol-acid reductoisomerase (NADP(+)) (A1V2K2; by sequence model)
- Burkholderia multivorans (strain ATCC 17616 / 249): ilvC, Ketol-acid reductoisomerase (NADP(+)) (A9AJN1; by sequence model)
- Burkholderia orbicola (strain AU 1054): ilvC, Ketol-acid reductoisomerase (NADP(+)) (Q1BUZ9; by sequence model)
- Burkholderia orbicola (strain MC0-3): ilvC, Ketol-acid reductoisomerase (NADP(+)) (B1JVQ4; by sequence model)
- Burkholderia pseudomallei (strain 1106a): ilvC, Ketol-acid reductoisomerase (NADP(+)) (A3NT91; by sequence model)
- Burkholderia pseudomallei (strain 1710b): ilvC, Ketol-acid reductoisomerase (NADP(+)) (Q3JUC2; by sequence model)
- Burkholderia pseudomallei (strain 668): ilvC, Ketol-acid reductoisomerase (NADP(+)) (A3N7K4; by sequence model)
- Burkholderia pseudomallei (strain K96243): ilvC, Ketol-acid reductoisomerase (NADP(+)) (Q63VP6; by sequence model)
- Burkholderia thailandensis (strain ATCC 700388 / DSM 13276 / CCUG 48851 / CIP 106301 / E264): ilvC, Ketol-acid reductoisomerase (NADP(+)) (Q2SZP8; by sequence model)
- Burkholderia vietnamiensis (strain G4 / LMG 22486) (Burkholderia cepacia (strain R1808)): ilvC, Ketol-acid reductoisomerase (NADP(+)) (A4JGE3; by sequence model)
- Caldanaerobacter subterraneus subsp. tengcongensis (strain DSM 15242 / JCM 11007 / NBRC 100824 / MB4) (Thermoanaerobacter tengcongensis): ilvC, Ketol-acid reductoisomerase (NADP(+)) (Q8RDK4; by sequence model)
- Caldicellulosiruptor bescii (strain ATCC BAA-1888 / DSM 6725 / KCTC 15123 / Z-1320) (Anaerocellum thermophilum): ilvC, Ketol-acid reductoisomerase (NADP(+)) (B9MNV1; by sequence model)
- Caldicellulosiruptor saccharolyticus (strain ATCC 43494 / DSM 8903 / Tp8T 6331): ilvC, Ketol-acid reductoisomerase (NADP(+)) (A4XIL7; by sequence model)
- Caldivirga maquilingensis (strain ATCC 700844 / DSM 13496 / JCM 10307 / IC-167): ilvC, Ketol-acid reductoisomerase (NADP(+)) (A8MDY9; by sequence model)
- Campylobacter concisus (strain 13826): ilvC, Ketol-acid reductoisomerase (NADP(+)) (A7ZEF1; by sequence model)
- Campylobacter curvus (strain 525.92): ilvC, Ketol-acid reductoisomerase (NADP(+)) (A7GXQ8; by sequence model)
- Campylobacter fetus subsp. fetus (strain 82-40): ilvC, Ketol-acid reductoisomerase (NADP(+)) (A0RQ02; by sequence model)
- Campylobacter hominis (strain ATCC BAA-381 / DSM 21671 / CCUG 45161 / LMG 19568 / NCTC 13146 / CH001A): ilvC, Ketol-acid reductoisomerase (NADP(+)) (A7I0D4; by sequence model)
- Campylobacter jejuni (strain RM1221): ilvC, Ketol-acid reductoisomerase (NADP(+)) (Q5HVD9; by sequence model)
- Campylobacter jejuni subsp. doylei (strain ATCC BAA-1458 / RM4099 / 269.97): ilvC, Ketol-acid reductoisomerase (NADP(+)) (A7H4H9; by sequence model)
- Campylobacter jejuni subsp. jejuni serotype O:2 (strain ATCC 700819 / NCTC 11168): ilvC, Ketol-acid reductoisomerase (NADP(+)) (Q9PHN5; by sequence model)
- Campylobacter jejuni subsp. jejuni serotype O:23/36 (strain 81-176): ilvC, Ketol-acid reductoisomerase (NADP(+)) (A1VYZ2; by sequence model)
- Campylobacter jejuni subsp. jejuni serotype O:6 (strain 81116 / NCTC 11828): ilvC, Ketol-acid reductoisomerase (NADP(+)) (A8FL53; by sequence model)
- Campylobacter lari (strain RM2100 / D67 / ATCC BAA-1060): ilvC, Ketol-acid reductoisomerase (NADP(+)) (B9KCI3; by sequence model)
- Carboxydothermus hydrogenoformans (strain ATCC BAA-161 / DSM 6008 / Z-2901): ilvC, Ketol-acid reductoisomerase (NADP(+)) (Q3AEQ7; by sequence model)
- Caulobacter sp. (strain K31): ilvC, Ketol-acid reductoisomerase (NADP(+)) (B0T4Y1; by sequence model)
- Caulobacter vibrioides (strain ATCC 19089 / CIP 103742 / CB 15) (Caulobacter crescentus): ilvC, Ketol-acid reductoisomerase (NADP(+)) (Q9A6H4; by sequence model)
- Caulobacter vibrioides (strain NA1000 / CB15N) (Caulobacter crescentus): ilvC, Ketol-acid reductoisomerase (NADP(+)) (B8GXW2; by sequence model)
- Cellvibrio japonicus (strain Ueda107) (Pseudomonas fluorescens subsp. cellulosa): ilvC, Ketol-acid reductoisomerase (NADP(+)) (B3PK17; by sequence model)
- Cenarchaeum symbiosum (strain A): ilvC, Ketol-acid reductoisomerase (NADP(+)) (A0RXE1; by sequence model)
- Cereibacter sphaeroides (strain ATCC 17023 / DSM 158 / JCM 6121 / CCUG 31486 / LMG 2827 / NBRC 12203 / NCIMB 8253 / ATH 2.4.1.) (Rhodobacter sphaeroides): ilvC, Ketol-acid reductoisomerase (NADP(+)) (Q3J5C0; by sequence model)
- Cereibacter sphaeroides (strain ATCC 17025 / ATH 2.4.3) (Rhodobacter sphaeroides): ilvC, Ketol-acid reductoisomerase (NADP(+)) (A4WQ93; by sequence model)
- Cereibacter sphaeroides (strain ATCC 17029 / ATH 2.4.9) (Rhodobacter sphaeroides): ilvC, Ketol-acid reductoisomerase (NADP(+)) (A3PH14; by sequence model)
- Cereibacter sphaeroides (strain KD131 / KCTC 12085) (Rhodobacter sphaeroides): ilvC, Ketol-acid reductoisomerase (NADP(+)) (B9KM37; by sequence model)
- Chelativorans sp. (strain BNC1): ilvC, Ketol-acid reductoisomerase (NADP(+)) (Q11I83; by sequence model)
- Chlorobaculum tepidum (strain ATCC 49652 / DSM 12025 / NBRC 103806 / TLS) (Chlorobium tepidum): ilvC, Ketol-acid reductoisomerase (NADP(+)) (Q8KER7; by sequence model)
- Chlorobium chlorochromatii (strain CaD3): ilvC, Ketol-acid reductoisomerase (NADP(+)) (Q3APC3; by sequence model)
- Chlorobium limicola (strain DSM 245 / NBRC 103803 / 6330): ilvC, Ketol-acid reductoisomerase (NADP(+)) (B3EHP0; by sequence model)
- Chlorobium luteolum (strain DSM 273 / BCRC 81028 / 2530) (Pelodictyon luteolum): ilvC, Ketol-acid reductoisomerase (NADP(+)) (Q3B594; by sequence model)
- Chlorobium phaeobacteroides (strain BS1): ilvC, Ketol-acid reductoisomerase (NADP(+)) (B3EKV1; by sequence model)
- Chlorobium phaeobacteroides (strain DSM 266 / SMG 266 / 2430): ilvC, Ketol-acid reductoisomerase (NADP(+)) (A1BES5; by sequence model)
- Chlorobium phaeovibrioides (strain DSM 265 / 1930) (Prosthecochloris vibrioformis (strain DSM 265)): ilvC, Ketol-acid reductoisomerase (NADP(+)) (A4SFC5; by sequence model)
- Chloroflexus aggregans (strain MD-66 / DSM 9485): ilvC, Ketol-acid reductoisomerase (NADP(+)) (B8G7X1; by sequence model)
- Chloroflexus aurantiacus (strain ATCC 29364 / DSM 637 / Y-400-fl): ilvC, Ketol-acid reductoisomerase (NADP(+)) (B9LGM7; by sequence model)
- Chloroflexus aurantiacus (strain ATCC 29366 / DSM 635 / J-10-fl): ilvC, Ketol-acid reductoisomerase (NADP(+)) (A9WC26; by sequence model)
- Chloroherpeton thalassium (strain ATCC 35110 / GB-78): ilvC, Ketol-acid reductoisomerase (NADP(+)) (B3QSP0; by sequence model)
- Christiangramia forsetii (strain DSM 17595 / CGMCC 1.15422 / KT0803) (Gramella forsetii): ilvC, Ketol-acid reductoisomerase (NADP(+)) (A0M380; by sequence model)
- Chromobacterium violaceum (strain ATCC 12472 / DSM 30191 / JCM 1249 / CCUG 213 / NBRC 12614 / NCIMB 9131 / NCTC 9757 / MK): ilvC, Ketol-acid reductoisomerase (NADP(+)) (Q7P0H9; by sequence model)
- Chromohalobacter israelensis (strain ATCC BAA-138 / DSM 3043 / CIP 106854 / NCIMB 13768 / 1H11) (Chromohalobacter salexigens): ilvC, Ketol-acid reductoisomerase (NADP(+)) (Q1R092; by sequence model)
- Citrobacter koseri (strain ATCC BAA-895 / CDC 4225-83 / SGSC4696): ilvC, Ketol-acid reductoisomerase (NADP(+)) (A8ACS4; by sequence model)
- Clavibacter michiganensis subsp. michiganensis (strain NCPPB 382): ilvC, Ketol-acid reductoisomerase (NADP(+)) (A5CPY6; by sequence model)
- Clavibacter sepedonicus (Clavibacter michiganensis subsp. sepedonicus): ilvC, Ketol-acid reductoisomerase (NADP(+)) (B0RIN6; by sequence model)
- Clostridioides difficile (strain 630) (Peptoclostridium difficile): ilvC, Ketol-acid reductoisomerase (NADP(+)) (Q18C83; by sequence model)
- Clostridium acetobutylicum (strain ATCC 824 / DSM 792 / JCM 1419 / IAM 19013 / LMG 5710 / NBRC 13948 / NRRL B-527 / VKM B-1787 / 2291 / W): ilvC, Ketol-acid reductoisomerase (NADP(+)) (Q97MV0; by sequence model)
- Clostridium beijerinckii (strain ATCC 51743 / NCIMB 8052) (Clostridium acetobutylicum): ilvC, Ketol-acid reductoisomerase (NADP(+)) (A6LPX8; by sequence model)
- Clostridium botulinum (strain Alaska E43 / Type E3): ilvC, Ketol-acid reductoisomerase (NADP(+)) (B2UYT8; by sequence model)
- Clostridium botulinum (strain Eklund 17B / Type B): ilvC, Ketol-acid reductoisomerase (NADP(+)) (B2TIR4; by sequence model)
- Clostridium novyi (strain NT): ilvC, Ketol-acid reductoisomerase (NADP(+)) (A0Q0E9; by sequence model)
- Colwellia psychrerythraea (strain 34H / ATCC BAA-681) (Vibrio psychroerythus): ilvC, Ketol-acid reductoisomerase (NADP(+)) (Q47UP4; by sequence model)
- Corynebacterium aurimucosum (strain ATCC 700975 / DSM 44827 / CIP 107346 / CN-1) (Corynebacterium nigricans): ilvC, Ketol-acid reductoisomerase (NADP(+)) (C3PFX1; by sequence model)
- Corynebacterium diphtheriae (strain ATCC 700971 / NCTC 13129 / Biotype gravis): ilvC, Ketol-acid reductoisomerase (NADP(+)) (Q6NHN2; by sequence model)
- Corynebacterium efficiens (strain DSM 44549 / YS-314 / AJ 12310 / JCM 11189 / NBRC 100395): ilvC, Ketol-acid reductoisomerase (NADP(+)) (Q8FPX1; by sequence model)
- Corynebacterium glutamicum (strain ATCC 13032 / DSM 20300 / JCM 1318 / BCRC 11384 / CCUG 27702 / LMG 3730 / NBRC 12168 / NCIMB 10025 / NRRL B-2784 / 534): ilvC, Ketol-acid reductoisomerase (NADP(+)) (Q57179; by sequence model)
- Corynebacterium glutamicum (strain R): ilvC, Ketol-acid reductoisomerase (NADP(+)) (A4QDN4; by sequence model)
- Corynebacterium jeikeium (strain K411): ilvC, Ketol-acid reductoisomerase (NADP(+)) (Q4JUN9; by sequence model)
- Corynebacterium kroppenstedtii (strain DSM 44385 / JCM 11950 / CIP 105744 / CCUG 35717): ilvC, Ketol-acid reductoisomerase (NADP(+)) (C4LJH6; by sequence model)
- Corynebacterium urealyticum (strain ATCC 43042 / DSM 7109): ilvC, Ketol-acid reductoisomerase (NADP(+)) (B1VG26; by sequence model)
- Crocosphaera subtropica (strain ATCC 51142 / BH68) (Cyanothece sp. (strain ATCC 51142)): ilvC, Ketol-acid reductoisomerase (NADP(+)) (B1WNP1; by sequence model)
- Cronobacter sakazakii (strain ATCC BAA-894) (Enterobacter sakazakii): ilvC, Ketol-acid reductoisomerase (NADP(+)) (A7MQH1; by sequence model)
- Cupriavidus metallidurans (strain ATCC 43123 / DSM 2839 / NBRC 102507 / CH34) (Ralstonia metallidurans): ilvC, Ketol-acid reductoisomerase (NADP(+)) (Q1LPX7; by sequence model)
- Cupriavidus necator (strain ATCC 17699 / DSM 428 / KCTC 22496 / NCIMB 10442 / H16 / Stanier 337) (Ralstonia eutropha): ilvC, Ketol-acid reductoisomerase (NADP(+)) (Q0KCU2; by sequence model)
- Cupriavidus pinatubonensis (strain JMP 134 / LMG 1197) (Cupriavidus necator (strain JMP 134)): ilvC, Ketol-acid reductoisomerase (NADP(+)) (Q473V5; by sequence model)
- Cupriavidus taiwanensis (strain DSM 17343 / BCRC 17206 / CCUG 44338 / CIP 107171 / LMG 19424 / R1) (Ralstonia taiwanensis (strain LMG 19424)): ilvC, Ketol-acid reductoisomerase (NADP(+)) (B3R3V4; by sequence model)
- Cutibacterium acnes (strain DSM 16379 / KPA171202) (Propionibacterium acnes): ilvC, Ketol-acid reductoisomerase (NADP(+)) (Q6A7Z2; by sequence model)
- Cyanothece sp. (strain PCC 7425 / ATCC 29141): ilvC, Ketol-acid reductoisomerase (NADP(+)) (B8HNI6; by sequence model)
- Cytophaga hutchinsonii (strain ATCC 33406 / DSM 1761 / CIP 103989 / NBRC 15051 / NCIMB 9469 / D465): ilvC, Ketol-acid reductoisomerase (NADP(+)) (Q11VZ3; by sequence model)
- Dechloromonas aromatica (strain RCB): ilvC, Ketol-acid reductoisomerase (NADP(+)) (Q47BH8; by sequence model)
- Dehalococcoides mccartyi (strain ATCC BAA-2100 / JCM 16839 / KCTC 5957 / BAV1): ilvC, Ketol-acid reductoisomerase (NADP(+)) (A5FR44; by sequence model)
- Dehalococcoides mccartyi (strain ATCC BAA-2266 / KCTC 15142 / 195) (Dehalococcoides ethenogenes (strain 195)): ilvC, Ketol-acid reductoisomerase (NADP(+)) (Q3Z891; by sequence model)
- Dehalococcoides mccartyi (strain CBDB1): ilvC, Ketol-acid reductoisomerase (NADP(+)) (Q3ZXI2; by sequence model)
- Deinococcus deserti (strain DSM 17065 / CIP 109153 / LMG 22923 / VCD115): ilvC, Ketol-acid reductoisomerase (NADP(+)) (C1CWT7; by sequence model)
- Deinococcus geothermalis (strain DSM 11300 / CIP 105573 / AG-3a): ilvC, Ketol-acid reductoisomerase (NADP(+)) (Q1J0T2; by sequence model)
- Deinococcus radiodurans (strain ATCC 13939 / DSM 20539 / JCM 16871 / CCUG 27074 / LMG 4051 / NBRC 15346 / NCIMB 9279 / VKM B-1422 / R1): ilvC, Ketol-acid reductoisomerase (NADP(+)) (Q9RU74; by sequence model)
- Delftia acidovorans (strain DSM 14801 / SPH-1): ilvC, Ketol-acid reductoisomerase (NADP(+)) (A9BME9; by sequence model)
- Desulfitobacterium hafniense (strain DSM 10664 / DCB-2): ilvC, Ketol-acid reductoisomerase (NADP(+)) (B8FU98; by sequence model)
- Desulfitobacterium hafniense (strain Y51): ilvC, Ketol-acid reductoisomerase (NADP(+)) (Q24XT5; by sequence model)
- Desulforamulus reducens (strain ATCC BAA-1160 / DSM 100696 / MI-1) (Desulfotomaculum reducens): ilvC, Ketol-acid reductoisomerase (NADP(+)) (A4J179; by sequence model)
- Desulfovibrio desulfuricans (strain ATCC 27774 / DSM 6949 / MB): ilvC, Ketol-acid reductoisomerase (NADP(+)) (B8J2E2; by sequence model)
